Regulation of the mTORC1 signaling pathway depends on multiple different stimuli
Nutrient Signaling and Lysosome Positioning Crosstalk Through a Multifunctional Protein, Folliculin. Natàlia de Martín Garrido, et al. Front Cell Dev Biol. 2020;8:108. PMC7063858, FIGURE 1

The regulation of the mTORC1 signaling pathway depends on multiple different stimuli. When nutrients are not present mTORC1 is not recruited to lysosomes. Conversely, FLCN is recruited to the lysosome through an interaction with RagA-GDP, downstream of GATOR1 GAP activity (shown in pink). Low energy levels activate AMPK (activation is shown in black arrows) which is thought to phosphorylate Raptor and TSCC, both events having an inhibitory effect on mTORC1 activity (inhibition is shown in black lines with a bar at the end). AMPK is also thought to bind and phosphorylate FLCN-FNIP (putative binding is indicated by a doted black line terminated with black dots). In the reverse situation, when nutrients and growth factors are available, FLCN disperses from the lysosome, after exerting its GAP activity toward RagC, to leave space for mTORC1 recruitment, while GATOR1 is inhibited by GATOR2 and Ragulator and SLC38A9 exert their GEF activity toward RagA. The appropriate Rag GTPase nucleotide state recruits mTORC1 to the lysosome. In parallel, growth factors inhibit TSCC which in turn exposes Rheb on the lysosomal surface to allosterically activate mTORC1.

Possible Homo sapiens genes, matched automatically to the figure's text: FLCN, PRKAG2, PRKAA1, PRKAA2, PRKAB1, PRKAB2, PRKAG1, PRKAG3, SLC2A4RG, SLC38A9
